ATAD3A: innate immunity interactions
Curated in InnateDB. Organism: Homo sapiens.

RNF2 (RING1B) physically associates with ATAD3A (physical association). anti bait coimmunoprecipitation, epithelial cell, prostate gland, PMID 24457600